# p54(nrb)-PSF-matrin3 complex

Organism: Homo sapiens

## Subunits
Matrin-3 (MATR3, UniProt P43243). May play a role in transcription or may interact with other nuclear matrix proteins to form the internal fibrogranular network. In association with the SFPQ-NONO heteromer may play a role in nuclear retention of defective RNAs.
Non-POU domain-containing octamer-binding protein (NONO, UniProt Q15233). DNA- and RNA binding protein, involved in several nuclear processes. Binds the conventional octamer sequence in double stranded DNA. Also binds single-stranded DNA and RNA at a site independent of the duplex site. Involved in pre-mRNA splicing, probably as an heterodimer with SFPQ. Interacts with U5 snRNA, probably by binding to a purine-rich sequence located on the 3' side of U5 snRNA stem 1b. The SFPQ-NONO heteromer associated with MATR3 may play a role in nuclear retention of defective RNAs. The SFPQ-NONO heteromer may be involved in DNA unwinding by modulating the function of topoisomerase I/TOP1. The SFPQ-NONO heteromer may be involved in DNA nonhomologous end joining (NHEJ) required for double-strand break repair and V(D)J recombination and may stabilize paired DNA ends. In vitro, the complex strongly stimulates DNA end joining, binds directly to the DNA substrates and cooperates with the Ku70/G22P1-Ku80/XRCC5 (Ku) dimer to establish a functional preligation complex. Nono is involved in transcriptional regulation. The SFPQ-NONO-NR5A1 complex binds to the CYP17 promoter and regulates basal and cAMP-dependent transcriptional avtivity. NONO binds to an enhancer element in long terminal repeats of endogenous intracisternal A particles (IAPs) and activates transcription
Splicing factor, proline- and glutamine-rich (SFPQ, UniProt P23246). DNA- and RNA binding protein, involved in several nuclear processes. Essential pre-mRNA splicing factor required early in spliceosome formation and for splicing catalytic step II, probably as an heteromer with NONO. Binds to pre-mRNA in spliceosome C complex, and specifically binds to intronic polypyrimidine tracts. Interacts with U5 snRNA, probably by binding to a purine-rich sequence located on the 3' side of U5 snRNA stem 1b. May be involved in a pre-mRNA coupled splicing and polyadenylation process as component of a snRNP-free complex with SNRPA/U1A. The SFPQ-NONO heteromer associated with MATR3 may play a role in nuclear retention of defective RNAs. SFPQ may be involved in homologous DNA pairing; in vitro, promotes the invasion of ssDNA between a duplex DNA and produces a D-loop formation. The SFPQ-NONO heteromer may be involved in DNA unwinding by modulating the function of topoisomerase I/TOP1; in vitro, stimulates dissociation of TOP1 from DNA after cleavage and enhances its jumping between separate DNA helices. The SFPQ-NONO heteromer may be involved in DNA nonhomologous end joining (NHEJ) required for double-strand break repair and V(D)J recombination and may stabilize paired DNA ends; in vitro, the complex strongly stimulates DNA end joining, binds directly to the DNA substrates and cooperates with the Ku70/G22P1-Ku80/XRCC5 (Ku) dimer to establish a functional preligation complex. SFPQ is involved in transcriptional regulation. Transcriptional repression is probably mediated by an interaction of SFPQ with SIN3A and subsequent recruitment of histone deacetylases (HDACs). The SFPQ-NONO/SF-1 complex binds to the CYP17 promoter and regulates basal and cAMP- dependent transcriptional avtivity. SFPQ isoform Long binds to the DNA binding domains (DBD) of nuclear hormone receptors, like RXRA and probably THRA, and acts as transcriptional corepressor in absence of hormone ligands. Binds the DNA sequence 5'-CTGAGTC-3' in the insulin-like growth factor response element (IGFRE) and inhibits IGF-I-stimulated transcriptional activity